MCM8-ORC2-CDC6 complex
Homo sapiens, CORUM

Down-regulation of MCM8 impairs the G1-to-S transition.

Functions: G1/S transition of mitotic cell cycle; nucleus; DNA replication
Purification: coimmunoprecipitation
Reference: PMID 15684404

Subunits (3):
- CDC6 (cell division cycle 6): Cell division control protein 6 homolog
- MCM8 (minichromosome maintenance 8 homologous recombination repair factor): DNA helicase MCM8
- ORC2 (origin recognition complex subunit 2): Origin recognition complex subunit 2
